MNXR187411: reaction in the MetaNetX namespace

Reaction: arsenate + Purine-Ribonucleosides = a purine nucleobase
Not balanced or not checked.
Compounds:
- arsenate (MNXM1137656; chebi:48597), HAsO4, charge -2, SMILES [H]O[As](=O)([O-])[O-]
- Purine-Ribonucleosides (MNXM730852; seedM:cpd27998), C5H9O4*, charge 0, SMILES [*][C@@H]1O[C@H](CO)[C@@H](O)[C@H]1O
- a purine nucleobase (MNXM79744; chebi:26386), C5H3N4*2, charge 0, SMILES [*]C1=NC2=C(N=CN2)C(=[*])N1

The same reaction in each source database:
- ModelSEED rxn47387: Arsenate + Purine-Ribonucleosides = Purine-Bases
